Common germline-somatic variant interactions in advanced urothelial cancer
Common germline-somatic variant interactions in advanced urothelial cancer. Aram Vosoughi, et al. Nat Commun. 2020;11:6195. PMC7713129, F1

a WES of 157 germline samples from 80 UC patients (WCM-UC cohort) b Somatic variants identified through EXaCT-1 whole-exome sequencing (WES) pipeline using matched tumor-normal samples. c The DGVar framework for the identification of putative deleterious germline variants (pDGVs). d Comparison cohorts: 398 patients from the TCGA-BLCA cohort, and 11,035 noncancer subjects from the SPARK non-cancer cohort. e Functional predictions using CADD scores, three-dimensional modeling of the effects of pDGVs on protein data bank (PDB) structures and somatic LOH analysis f Germline-somatic interactions at the gene and pathway levels.
